# Histone demethylases
Class: enzyme

Members:
lysine demethylase 1A: KDM1A (lysine demethylase 1A)
lysine demethylase 1B: KDM1B (lysine demethylase 1B)
lysine demethylase 2A: KDM2A (lysine demethylase 2A)
lysine demethylase 2B: KDM2B (lysine demethylase 2B)
lysine demethylase 3A: KDM3A (lysine demethylase 3A)
lysine demethylase 3B: KDM3B (lysine demethylase 3B)
lysine demethylase 4A: KDM4A (lysine demethylase 4A)
lysine demethylase 4B: KDM4B (lysine demethylase 4B)
lysine demethylase 4C: KDM4C (lysine demethylase 4C)
lysine demethylase 4D: KDM4D (lysine demethylase 4D)
lysine demethylase 4E: KDM4E (lysine demethylase 4E)
lysine demethylase 5A: KDM5A (lysine demethylase 5A)
lysine demethylase 5B: KDM5B (lysine demethylase 5B)
lysine demethylase 5C: KDM5C (lysine demethylase 5C)
lysine demethylase 5D: KDM5D (lysine demethylase 5D)
lysine demethylase 6A: KDM6A (lysine demethylase 6A)
lysine demethylase 6B: KDM6B (lysine demethylase 6B)
lysine demethylase 7A: KDM7A (lysine demethylase 7A)
lysine demethylase 8 (putative): KDM8 (lysine demethylase 8 (putative))
PHD finger protein 2: PHF2 (PHD finger protein 2)
PHD finger protein 8: PHF8 (PHD finger protein 8)
jumonji domain containing 6, arginine demethylase and lysine hydroxylase: JMJD6 (jumonji domain containing 6, arginine demethylase and lysine hydroxylase)